Organism: Aspergillus nidulans (strain FGSC A4 / ATCC 38163 / CBS 112.46 / NRRL 194 / M139) (Emericella nidulans)

Member: tRNA wybutosine-synthesizing protein 4, gene ppm2, UniProt Q5BH52, EC 2.1.1.290, 2.3.1.231
  7-[(3S)-3-amino-3-carboxypropyl]wyosine(37) in tRNA(Phe) + S-adenosyl-L-methionine = 7-[(3S)-(3-amino-3-methoxycarbonyl)propyl]wyosine(37) in tRNA(Phe) + S-adenosyl-L-homocysteine [RHEA:36903]
  7-[(3S)-(3-amino-3-methoxycarbonyl)propyl]wyosine(37) in tRNA(Phe) + S-adenosyl-L-methionine + CO2 = wybutosine(37) in tRNA(Phe) + S-adenosyl-L-homocysteine + 2 H(+) [RHEA:37119]
  Location: Cytoplasm
  Function: S-adenosyl-L-methionine-dependent methyltransferase that acts as a component of the wybutosine biosynthesis pathway. Wybutosine is a hyper modified guanosine with a tricyclic base found at the 3'-position adjacent to the anticodon of eukaryotic phenylalanine tRNA. Catalyzes the final 2 independent reactions, methylation of the alpha-carboxy group of wybutosine-72 to form wybutosine-58, and methoxycarbonylation of alpha-amino group of wybutosine-58 through the fixation of CO(2) to complete wybutosine.

Pathway: wybutosine-tRNA(Phe) biosynthesis (trna modification) in Aspergillus nidulans (strain FGSC A4 / ATCC 38163 / CBS 112.46 / NRRL 194 / M139) (Emericella nidulans).
